GINsim logical model, repository danersilveira/logical_model_CSC_ewing_sarcoma: Supplemetary-File-S1

https://www.ncbi.nlm.nih.gov/pmc/articles/PMC4546706/


Species
- EWS_FLI1: levels 0-1
- LIN28: levels 0-1. LIN28 & !miR_200 & !Let_7  c_Myc:2 & !miR_200 & !Let_7   LIN28 & !miR_200:2 & !Let_7:2 & !(!miR_200:1 & !Let_7:1)  c_Myc:1 & !miR_200:2 & !Let_7:2 & !(!miR_200:1 & !Let_7:1) & !c_Myc:2
- Let_7: levels 0-1
- OCT4: levels 0-1
- SOX2: levels 0-1
- STAT3: levels 0-1
- Stem: levels 0-2
- c_Myc: levels 0-1
- miR_145: levels 0-1

Logical rules
- EWS_FLI1: level 1 if not miR_145 and (LIN28 or EWS_FLI1); otherwise 0
   inputs: LIN28 (activates), miR_145 (inhibits), EWS_FLI1 (activates)
- LIN28: level 1 if ((not Let_7 or SOX2 or c_Myc or not miR_145) and LIN28) or STAT3; otherwise 0
   inputs: c_Myc (activates), LIN28 (activates), SOX2 (activates), miR_145 (inhibits), STAT3 (activates), Let_7 (inhibits)
- Let_7: level 1 if (not EWS_FLI1:1 or not LIN28 or Let_7) and not c_Myc; otherwise 0
   inputs: c_Myc (inhibits), LIN28 (inhibits), EWS_FLI1 (inhibits), Let_7 (activates)
- OCT4: level 1 if ((OCT4 or SOX2) and not miR_145) or LIN28; otherwise 0
   inputs: LIN28 (activates), SOX2 (activates), OCT4 (activates), miR_145 (inhibits)
- SOX2: level 1 if (not miR_145 and (SOX2 or OCT4)) or EWS_FLI1; otherwise 0
   inputs: SOX2 (activates), OCT4 (activates), miR_145 (inhibits), EWS_FLI1 (activates)
- STAT3: level 1 if not Let_7; otherwise 0
   inputs: Let_7 (inhibits)
- Stem: level 2 if OCT4 and SOX2 and not Let_7; level 1 if not (OCT4 and SOX2 and not Let_7) and (OCT4 or SOX2); otherwise 0
   inputs: SOX2 (activates), OCT4 (activates), Let_7 (inhibits)
- c_Myc: level 1 if EWS_FLI1:1 and not Let_7 and not miR_145; otherwise 0
   inputs: miR_145 (inhibits), EWS_FLI1 (activates), Let_7 (inhibits)
- miR_145: level 1 if not EWS_FLI1 and not OCT4 and not SOX2; otherwise 0
   inputs: SOX2 (inhibits), OCT4 (inhibits), EWS_FLI1 (inhibits)